Subunit: Q567P1
Organism: Homo sapiens

Complexes listed under this subunit:
- Q567P1 x4 [PDB; PDB:5mtl]